Text mining of the figure suggests these Homo sapiens genes: AKT2, AKT3, AKT1, FOXO1, PCK2, ATF2, CREB5, CREB3, CREB3L3, ATF1, CREB1, CREM, CREB3L2, CREB3L1, CREB3L4, PRKAG2, PRKAA1, PRKAA2, PRKAB1, PRKAB2, PRKAG1, PRKAG3, FGF21

Caption: Proposed mechanisms of 20-hydroxyecdysone action in the liver. 20E increases hepatic function by decreasing hepatic gluconeogenesis via both insulin-dependent downstream PI3K/Akt activation and insulin-independent pathways. 20E activates pAkt Ser473, which is the IRS substrate in the insulin signaling pathway. The activation of Akt caused the inhibition of FOXO1 to translocate into the nucleus through pFOXO1 Ser256. FOXO1 is an important protein that activates PEPCK and G6Pase gene expression. The inhibition of FOXO1 causes a reduction in hepatic gluconeogenesis. 20E also activates AMPKα via pAMPKα Thr172, which causes the suppression of CREB action that normally helps stabilize FOXO1 action inside the nucleus. 20E increases FGF21 expression, which then leads to the activation of pAMPKα Thr172
Paper: 20-Hydroxyecdysone ameliorates metabolic and cardiovascular dysfunction in high-fat-high-fructose-fed ovariectomized rats. Jariya Buniam, et al. BMC Complement Med Ther. 2020;20:140. PMC7203795, F4
Pathway figure: Proposed mechanisms of 20-hydroxyecdysone action in the liver
